C22orf46P (chromosome 22 open reading frame 46)
Signalling relations curated in SPIKE. Organism: Homo sapiens.

Interacts with: SMAD2 (Y2H) [PMID 15231748]